Organism: Stenotrophomonas maltophilia (strain K279a)

Sub-pathway: lipid IV(A) from (3R)-3-hydroxytetradecanoyl-[acyl-carrier-protein] and UDP-N-acetyl-alpha-D-glucosamine
Step 1 of 6: Acyl-[acyl-carrier-protein]--UDP-N-acetylglucosamine O-acyltransferase, gene lpxA (Smlt1495), UniProt B2FHN6, EC 2.3.1.129
  a (3R)-hydroxyacyl-[ACP] + UDP-N-acetyl-alpha-D-glucosamine = a UDP-3-O-[(3R)-3-hydroxyacyl]-N-acetyl-alpha-D-glucosamine + holo-[ACP] [RHEA:67812]
  Location: Cytoplasm
  Function: Involved in the biosynthesis of lipid A, a phosphorylated glycolipid that anchors the lipopolysaccharide to the outer membrane of the cell.
  Evidence for the pathway: by sequence model
Step 2 of 6: UDP-3-O-acyl-N-acetylglucosamine deacetylase, gene lpxC (Smlt0761), UniProt B2FPA9, EC 3.5.1.108
  a UDP-3-O-[(3R)-3-hydroxyacyl]-N-acetyl-alpha-D-glucosamine + H2O = a UDP-3-O-[(3R)-3-hydroxyacyl]-alpha-D-glucosamine + acetate [RHEA:67816]
  Cofactors: Zn(2+)
  Function: Catalyzes the hydrolysis of UDP-3-O-myristoyl-N-acetylglucosamine to form UDP-3-O-myristoylglucosamine and acetate, the committed step in lipid A biosynthesis.
  Evidence for the pathway: by sequence model
Step 4 of 6: UDP-2,3-diacylglucosamine hydrolase, gene lpxH (Smlt0971), UniProt B2FQP4, EC 3.6.1.54
  UDP-2-N,3-O-bis[(3R)-3-hydroxytetradecanoyl]-alpha-D-glucosamine + H2O = 2-N,3-O-bis[(3R)-3-hydroxytetradecanoyl]-alpha-D-glucosaminyl 1-phosphate + UMP + 2 H(+) [RHEA:25213]
  Cofactors: Mn(2+)
  Location: Cell inner membrane; Peripheral membrane protein; Cytoplasmic side
  Function: Hydrolyzes the pyrophosphate bond of UDP-2,3-diacylglucosamine to yield 2,3-diacylglucosamine 1-phosphate (lipid X) and UMP by catalyzing the attack of water at the alpha-P atom. Involved in the biosynthesis of lipid A, a phosphorylated glycolipid that anchors the lipopolysaccharide to the outer membrane of the cell.
  Evidence for the pathway: by sequence model
Step 6 of 6: Tetraacyldisaccharide 4'-kinase, gene lpxK (Smlt1641), UniProt B2FK22, EC 2.7.1.130
  a lipid A disaccharide + ATP = a lipid IVA + ADP + H(+) [RHEA:67840]
  Function: Transfers the gamma-phosphate of ATP to the 4'-position of a tetraacyldisaccharide 1-phosphate intermediate (termed DS-1-P) to form tetraacyldisaccharide 1,4'-bis-phosphate (lipid IVA).
  Evidence for the pathway: by sequence model

Pathway: lipid IV(A) biosynthesis (glycolipid biosynthesis) in Stenotrophomonas maltophilia (strain K279a).
